Il11: innate immunity interactions
Curated in InnateDB. Organism: Mus musculus.

Il11ra1 interacts with Il11 (physical association). affinity chromatography technology, PMID 10026196; saturation binding, PMID 7957045